MNXR169472: reaction in the MetaNetX namespace

Reaction: (14R,15S)-epoxy-(5Z,8Z,11Z)-eicosatrienoate (MNXM162443) + O2 (MNXM735438) = (12S)-hydroperoxy-(14R,15S)-epoxy-(5Z,8Z,10E)-eicosatrienoate (MNXM163017)
Mass and charge balanced.
Compounds:
- (14R,15S)-epoxy-(5Z,8Z,11Z)-eicosatrienoate (MNXM162443; chebi:131965), C20H31O3, charge -1, SMILES CCCCC[C@@H]1O[C@@H]1C/C=C\C/C=C\C/C=C\CCCC(=O)[O-]
- O2 (MNXM735438; chebi:15379), O2, charge 0, SMILES O=O
- (12S)-hydroperoxy-(14R,15S)-epoxy-(5Z,8Z,10E)-eicosatrienoate (MNXM163017; chebi:132063), C20H31O5, charge -1, SMILES CCCCC[C@@H]1O[C@@H]1C[C@@H](/C=C/C=C\C/C=C\CCCC(=O)[O-])OO

The same reaction in each source database:
- Rhea 50276: (14R,15S)-epoxy-(5Z,8Z,11Z)-eicosatrienoate + O2 = (12S)-hydroperoxy-(14R,15S)-epoxy-(5Z,8Z,10E)-eicosatrienoate
